Mechanism of aroma release of Phalaenopsis Formosa Sweet Memory
Multi-Omics Analysis Unravels the Biosynthesis and Regulatory Mechanisms of Floral Scent Across Various Cultivars and Developmental Stages in Phalaenopsis. Huaiqin Zhong, et al. Plants (Basel). 2025 Dec;14(23). PMC12694178, F7

Schematic diagram of the mechanism of aroma release of Phalaenopsis Formosa Sweet Memory. The main aroma compounds of Phalaenopsis Formosa Sweet Memory were β-Ocimene, Linalool, and Methyl Benzoate. DXS, TPS, ispE, ispH, ispG, GPPS 4CL, SAM, and AAMT were key genes in the biosynthesis pathways of terpenoids and esters, which were co-expressed with aroma release. These structural genes were also regulated by transcription factors
